Scheme depicting the current knowledge on PAC1-mediated signaling cascades resulting in a variety of neuronal outcomes
Alternative Splicing of the Pituitary Adenylate Cyclase-Activating Polypeptide Receptor PAC1: Mechanisms of Fine Tuning of Brain Activity. Janna Blechman, et al. Front Endocrinol (Lausanne). 2013;4:55. PMC3659299, F4

A scheme depicting the current knowledge on PAC1-mediated signaling cascades resulting in a variety of neuronal outcomes. PKA was shown to induce ERK1/2 thereby contributing to PACAP neuroprotective (Villalba et al., ; Vaudry et al., ; Falluel-Morel et al., ; Stumm et al., ) and neurotrophic (Ravni et al., ; Botia et al., ; Monaghan et al., ) functions. Action potential (AP) firing induces a CRCT1/CREB mediated neuroprotective effect, presumably through NMDA receptor activation and was shown to be initiated by PKA activation (Baxter et al., ). NMDA receptor was also shown to be indirectly activated by PACAP (Llansola et al., ) or cAMP/PKA signaling (Costa et al., ). PAC1/PKA signaling controls cellular apoptosis through inhibition of potassium channels (Mei et al., ; Castel et al., ; Pugh and Margiotta, ) or induction of calcium channels (Pugh and Margiotta, ). PAC1/PKA-mediated activation of ion channels leads to activity-dependent neuronal differentiation and synaptic plasticity (Lee et al., ; Maturana et al., ; Grumolato et al., ; Nishimoto et al., ). The tumor suppressor gene Lot1 known as a negative regulator of neuronal precursor proliferation was shown to be controlled by PAC1/cAMP/ERK signaling pathway (Fila et al., ). PAC1/PKA-dependent phosphorylation of Tau is involved in the control of granule cell migration during cerebellar development (Falluel-Morel et al., ). PAC1-mediated cAMP/ERK-dependent neurite outgrowth was shown to be regulated via a novel neuritogenic factor NCS (Emery and Eiden, ) or Epac/ERK (Gerdin and Eiden, ) pathways. PAC1/Epac was shown to regulate neuronal differentiation via activation of p38 kinase along with mobilization of Ca2+ from intracellular stores (Ster et al., ) as well as Epac/Rit-dependent pathway involving CREB signaling (Shi et al., ). PAC1 was demonstrated to induce Rit through TrkA/Shc/SOS signaling initiated by Src activation via dual Gs/Epac and Gi stimulation (Shi et al., ). PACAP also signals through Gq-linked PLC > IP3 > Ca2+/DAG > PKC, and PLD > phosphatidic acid (PA) pathways (Journot et al., ; Makhlouf and Murthy, ; Dejda et al., ). PAC1 is a mediator of gene transcription, neuronal differentiation, and synaptic development (Masmoudi-Kouki et al., ; Vaudry et al., ; Andero and Ressler, ). As an example of functional diversity caused by PAC1 alternative splicing two additional PAC1-hop1 signaling pathways are presented on the scheme. They depict PAC1-hop1/ARF dependent PLD activation (McCulloch et al., ) and internalization-dependent engagement of PI3Kγ/Akt activation (May et al., ). AC, adenylate cyclase; AGS, activator of G protein signaling; Akt, serine-threonine protein kinase PKB; cAMP, cyclic adenosine monophosphate; ARF, ADP(adenosine diphosphate) ribosylation factor; Caln, calcineurin; CaMK, calcium calmodulin kinase; CBP, creb binding protein; CRCT1, cysteine-rich C-terminal 1; CREB, cAMP responsive element-binding protein; DAG, diacyl glycerol; Epac, exchange factor directly activated by cAMP; ERK, extracellular signal-regulate kinase; G, guanine nucleotide-binding regulatory protein; IP3, inositol-1,4,5-triphosphate; JNK, c-Jun oncogene N-terminal kinase 1; Lot1, lost on transformation 1; NCS, neuritogenic cAMP sensor; NGF, nerve growth factor; NMDAR, N-methyl-d-aspartate receptor; p38, p38 mitogen-activated protein kinase; PA, phosphatidic acid; PI3K, phosphatidylinositol 3′ OH kinase; PKA, protein kinase A; PKC, protein kinase C;PLC, phospholipase; Raf, B-Raf proto-oncogene serine/threonine kinase;Ras, retrovirus-associated DNA sequences; Rap1, Rit, small GTPases of the RAS oncogene family; Sos, son of sevenless homolog 1; Src, sarcoma viral oncogen homolog; Tau, neuron-specific microtubule-associated protein; TrkA, tropomyosin-related kinase.

Candidate Homo sapiens genes, from OCR of the figure and alias matching: NGF, SRC, PBK, UNK
Candidate Mus musculus genes, from OCR of the figure and alias matching: Ngf, ap, ac, Src, ras, Pbk, Unk
